Flavonol synthase (FLS, UniProt Q96330)

Organism: Arabidopsis thaliana
Cofactors: Ascorbic acid, Fe2+
EC: 1.14.20.6

Function:
Flavonol synthase (FLS), located in the cytosol, catalyzes the conversion of dihydroflavonols from flavonols. FLS converts dihydroquercetin to quercetin and dihydrokaempferol (aromadendrin) to kaempferol. FLS requires Fe2+ and ascorbate as cofactors.

Reactions catalysed:
Taxifolin + Oxoglutaric acid + Oxygen => Quercetin + Succinic acid + Carbon dioxide + Water
Aromadendrin + Oxoglutaric acid + Oxygen => Kaempferol + Succinic acid + Carbon dioxide + Water